Reaction: UDP + Gal-Gal-Gal-Glc-Cer (homo sapiens) = UDP-alpha-D-galactose + Trihexosyl ceramide (homo sapiens)
Not balanced or not checked.
Compounds:
- UDP (MNXM1102128; chebi:58223), C9H11N2O12P2, charge -3, SMILES O=C1C=CN([C@@H]2O[C@H](COP(=O)([O-])OP(=O)([O-])[O-])[C@@H](O)[C@H]2O)C(=O)N1
- Gal-Gal-Gal-Glc-Cer (homo sapiens) (MNXM11616; biggM:galthcrm_hs)
- UDP-alpha-D-galactose (MNXM1104754; chebi:66914), C15H22N2O17P2, charge -2, SMILES O=C1C=CN([C@@H]2O[C@H](COP(=O)([O-])OP(=O)([O-])O[C@H]3O[C@H](CO)[C@H](O)[C@H](O)[C@H]3O)[C@@H](O)[C@H]2O)C(=O)N1
- Trihexosyl ceramide (homo sapiens) (MNXM91318; biggM:thcrm_hs), C37H66NO18*, charge 0, SMILES [*]C(=O)N[C@@H](CO[C@@H]1O[C@H](CO)[C@@H](O[C@@H]2O[C@H](CO)[C@H](O[C@H]3O[C@H](CO)[C@H](O)[C@H](O)[C@H]3O)[C@H](O)[C@H]2O)[C@H](O)[C@H]1O)[C@H](O)C=CCCCCCCCCCCCCC

The same reaction in each source database:
- BiGG: H+ + Gal-Gal-Gal-Glc-Cer (homo sapiens) + UDP C9H11N2O12P2 = UDPgalactose + Trihexosyl ceramide (homo sapiens)

Names: UDP-GlcNAc:betaGal beta-1,3-N-acetylglucosaminyltransferase 3, Golgi apparatus

Source identifiers: BiGG B3GNT31g
MetaNetX MNXR96185
